2,3-bisphosphoglycerate-independent phosphoglycerate mutase (gene GPMI, UniProt Q9ZKM7, HMDBP13193); also called BPG-independent PGAM, Phosphoglyceromutase, iPGM

Organism: Helicobacter pylori J99
EC: 5.4.2.12
Specific function: Catalyzes the interconversion of 2-phosphoglycerate and 3-phosphoglycerate.
Domains: Metalloenzyme (PF01676), iPGM_N (PF06415)

Pathways:
Biosynthesis of amino acids (map01230); Biosynthesis of secondary metabolites (map01110); Carbon metabolism (map01200); Glycine, serine and threonine metabolism (map00260); glycolysis; Glycolysis / Gluconeogenesis (map00010); Methane metabolism (map00680); Microbial metabolism in diverse environments (map01120)

Gene Ontology:
Biological process: glycolysis; glucose catabolic process
Cellular component: cytoplasm
Molecular function: manganese ion binding; 2,3-bisphosphoglycerate-independent phosphoglycerate mutase activity

References:
PMID 9923682